C-C motif chemokine 20
KEGG ortholog K14625
Symbol: CCL20

Pathways:
Cytokine-cytokine receptor interaction (map04060)
Viral protein interaction with cytokine and cytokine receptor (map04061)
Chemokine signaling pathway (map04062)
IL-17 signaling pathway (map04657)
TNF signaling pathway (map04668)
Rheumatoid arthritis (map05323)

Functional classification:
KEGG Orthology (KO) > Brite Hierarchies > Protein families: signaling and cellular processes > Cytokines and neuropeptides
Cytokines and neuropeptides > Cytokines > Chemokines

Genes in model organisms:
Homo sapiens (human): CCL20
Mus musculus (house mouse): Ccl20
Rattus norvegicus (rat): Ccl20
Danio rerio (zebrafish): ccl20a.3, ccl20l, ccl20b

References:
Rossi DL et al. Identification through bioinformatics of two new macrophage proinflammatory human chemokines: MIP-3alpha and MIP-3beta. J Immunol 158:1033-6 (1997) PMID:9013939
